Pathway figure: CD47-mediated tumor microenvironment remodeling: a central mechanism in immune evasion
Paper: CD47-mediated tumor microenvironment remodeling: a central mechanism in immune evasion. Hemei Yuan, et al. Acta Biochim Biophys Sin (Shanghai). 2025 Oct 25;57(10). PMC12616720, F0
Possible Homo sapiens genes, matched automatically to the figure's text: TNF, CD47, QPCTL, SIRPA, EGF, EGFR, STAT3, SRC, STAT1, STAT6, TCF4, CTNNB1, RELA, MYC, TLR7, IFNG

Caption: The interaction between TSP-1 and CD47 inhibits NK cell activation and proliferationThe binding of CD47 with TSP1 activates the JAK/STAT3 pathway, suppressing IFN-γ production in NK cells and inhibiting NK cell proliferation. The anti-CD47 antibody Miap30 binds with CD47, increasing IFN-γ expression. During HIV infection, activation of the TLR7/8 pathway upregulates CD47 expression in NK cells
